15-OxoETE (cpd02786) in ModelSEED biochemistry

formula C20H29O3, charge -1, mass 317.0; SMILES CCCCCC(=O)/C=C/C=C\C/C=C\C/C=C\CCCC(=O)[O-]; InChIKey YGJTUEISKATQSM-USWFWKISSA-M

Synonyms: (5Z,8Z,11Z,13E)-15-Oxoicosa-5,8,11,13-tetraenoic acid; (5Z,8Z,11Z,13E)-15-ketoeicosa-5,8,11,13-tetraenoate; (5Z,8Z,11Z,13E)-15-oxo-5,8,11,13-eicosatetraenoate; (5Z,8Z,11Z,13E)-15-oxoeicosa-5,8,11,13-tetraenoate; (5Z,8Z,11Z,13E)-15-oxoicosa-5,8,11,13-tetraenoate; 15-KETE; 15-Oxo-5,8,11-cis-13-trans-eicosatetraenoate; 15-Oxo-5,8,11-cis-13-trans-icosatetraenoate

KEGG C04577; MetaCyc 15-OXO-5811-CIS-13-TRANS-ICOSATETRAENO; ChEBI 57410

Formed in:
- NAD + 15(S)-HETE <=> NADH + H+ + 15-OxoETE (rxn03112, EC 1.1.1.232)
- NADP + 15(S)-HETE <=> NADPH + H+ + 15-OxoETE (rxn03113, EC 1.1.1.232)
- 15(S)-HETE + NAD-P-OR-NOP <=> H+ + 15-OxoETE + NADH-P-OR-NOP (rxn16870, EC 1.1.1.232)
- (15R)-HPETE => H2O + 15-OxoETE (rxn47964)
- 15(S)-HPETE => H2O + 15-OxoETE (rxn52662)